Curated chemical-gene interactions, Comparative Toxicogenomics Database
Organism: Homo sapiens

Effects on cell and tissue processes:
- [the compound co-treated with Estradiol] results in increased negative regulation of cell population proliferation, in MCF-7 Cells (PMID 29899696)
- the compound results in increased negative regulation of cell population proliferation, in MCF-7 Cells (PMID 29899696)

Compound: geniposidic acid (MeSH C058966)
